MNXR116532: RXN-10825.c

Reaction: (S)-malate (MNXM1107192) + (E)-caffeoyl-CoA (MNXM1369521) + 2 H(+) (MNXM1) = CoA (MNXM727276) + Caffeoylmalic acid (MNXM732332)
Mass and charge balanced.
Compounds:
- (S)-malate (MNXM1107192; chebi:15589), C4H4O5, charge -2, SMILES O=C([O-])C[C@H](O)C(=O)[O-]
- (E)-caffeoyl-CoA (MNXM1369521; chebi:87136), C30H38N7O19P3S, charge -4, SMILES CC(C)(COP(=O)([O-])OP(=O)([O-])OC[C@H]1O[C@@H](N2C=NC3=C2N=CN=C3N)[C@H](O)[C@@H]1OP(=O)([O-])[O-])[C@@H](O)C(=O)NCCC(=O)NCCSC(=O)/C=C/C1=CC=C(O)C(O)=C1
- H(+) (MNXM1; mnx:PROTON), H, charge 1, SMILES [H+]
- CoA (MNXM727276; chebi:57287), C21H32N7O16P3S, charge -4, SMILES CC(C)(COP(=O)([O-])OP(=O)([O-])OC[C@H]1O[C@@H](N2C=NC3=C2N=CN=C3N)[C@H](O)[C@@H]1OP(=O)([O-])[O-])[C@@H](O)C(=O)NCCC(=O)NCCS
- Caffeoylmalic acid (MNXM732332; chebi:169040), C13H12O8, charge 0, SMILES O=C(O)CC(OC(=O)/C=C/C1=CC(O)=C(O)C=C1)C(=O)O

The same reaction in each source database:
- MetaCyc RXN-10825: (E)-caffeoyl-CoA + (S)-malate => phaselate + coenzyme A
- ModelSEED rxn21141 (RXN-10825.c): L-Malate + Caffeoyl-CoA = CoA + Phaseolic acid
